Protein: Adra2a (adrenoceptor alpha 2A)
Species: Rattus norvegicus
Database: PhosphoSitePlus regulatory sites
Protein type: GPCR, family 1; Membrane protein, integral; Membrane protein, multi-pass; Receptor, GPCR
UniProt: P22909

Modified sites with a known effect (1):
- T388 phosphorylation: QNREKRFtFVLAVVI | domain 7tm_1; TM | function: activity, inhibited | PMID 15118347
